Organism: Pseudomonas putida (strain GB-1)

Sub-pathway: phosphatidylethanolamine from CDP-diacylglycerol
Step 2 of 2: Phosphatidylserine decarboxylase proenzyme, gene psd (PputGB1_4961), UniProt B0KL10, EC 4.1.1.65
  a 1,2-diacyl-sn-glycero-3-phospho-L-serine + H(+) = a 1,2-diacyl-sn-glycero-3-phosphoethanolamine + CO2 [RHEA:20828]
  Cofactors: pyruvate
  Location: Cell membrane; Peripheral membrane protein
  Function: Catalyzes the formation of phosphatidylethanolamine (PtdEtn) from phosphatidylserine (PtdSer).
  Evidence for the pathway: by sequence model

Pathway: phosphatidylethanolamine biosynthesis (phospholipid metabolism) in Pseudomonas putida (strain GB-1).
